One subsystem of Curated model of A. baumannii ATCC 19606 (BioModels MODEL2406250008), a genome-scale metabolic model of Acinetobacter baumannii ATCC 19606 = CIP 70.34 = JCM 6841: 1 reaction and 1 gene.

1. L-Aspartate:2-oxoglutarate aminotransferase, EC 2.6.1.1
   Oxaloacetate + L-Glutamate <-> L-Aspartate + 2-Oxoglutarate  (cytoplasm)
   Genes: PROKKA_02062

Subsystem: Alanine, aspartate and glutamate metabolism; rn00710 Carbon fixation in photosynthetic organisms; rn01100 Metabolic pathways; rn01110 Biosynthesis of secondary metabolites; rn01120 Microbial metabolism in diverse environments; rn01200 Carbon metabolism; rn01210 2-Oxocarboxylic acid metabolism; rn01230 Biosynthesis of amino acids